SynGO synapse annotation of Nsg2
Organism: Mus musculus
Type: Gene Ontology causal activity model
Rationale: Figure 1F: Western blotting of mouse whole-brain lysates showed NSG2 has its greatest expression during the perinatal period and is gradually downregulated thereafter, it continues to be expressed even in adult animals (P60; Fig. 1F). Figure 1g,h: confocal images of DIV14-DIV16 hippocampal neurons a portion of endogenous NSG2 (29%) and overexpressed NSG2 (37%) co-localized with postsynaptic marker protein Homer1. Figure 2: confocal images of DIV15 hippocampal neurons showed partial (~40%) co-localization of NSG2 with GluA1 (GRIA1) and GluA2 (GRIA2). Figure 3c: co-immunoprecipitation showed NSG2 can interact with AMPAR subunits GluA1 and GluA2 in whole-brain lysate of P0 mouse. Based on the known transmembrane topology of this protein, "integral component of ... membrane" term was selected.. Experimental description: Result section, related to confocal imaging in Figure 1: "Similarly, NSG2 was detected by 4 d in vitro (DIV4) in cultured mouse hippocampal neurons (Fig. 1A)". Although not explicitly stated, synaptic localization shown in Figure 1G is on same tissue (thus we selected mouse species targeted by antibody against the endogenous protein). "Episomal vectors encoding mCherry or NSG2-mCherry (NSG2-mC) were generated in house by cloning either mCherry or the open reading frame of human NSG2 (NM_015980.4) in frame with mCherry into the pCS2+ mammalian expression plasmid (kind gift from Bill Bement, University of Wisconsin)." antibody: Primary antibodies consisted of rabbit anti-NSG2 (1:500; Abcam)

Annotated activities:
1. activity of Nsg2 [cell-based assay, confocal microscopy, direct assay, immunodetection assay, over expression analysis: PMID 30680309]
   occurs in: postsynaptic density membrane (part of glutamatergic synapse (part of hippocampal formation)) [PMID 30680309]

Gene products: Nsg2